methylmethacrylate-methacrylic acid copolymer
Bos taurus, Comparative Toxicogenomics Database, MeSH C038300

Interactions in context:
- methylmethacrylate-methacrylic acid copolymer inhibits the reaction [CTRB1 protein binds to CTRB1 protein] (PMID 14983099)
